DNA-(apurinic or apyrimidinic site) lyase
Rhea reaction RHEA:66592 (part 2 of 2)

Enzyme classification: EC 4.2.99.18, DNA-(apurinic or apyrimidinic site) lyase
Equation: 2'-deoxyribonucleotide-(2'-deoxyribose 5'-phosphate)-2'-deoxyribonucleotide-DNA = a 3'-end 2'-deoxyribonucleotide-(2,3-dehydro-2,3-deoxyribose 5'-phosphate)-DNA + a 5'-end 5'-phospho-2'-deoxyribonucleoside-DNA + H(+)
Participants:
- 2'-deoxyribonucleotide-(2'-deoxyribose 5'-phosphate)-2'-deoxyribonucleotide-DNA: GENERIC:17067; reactive part a deoxyribonucleotide-(2'-deoxyribose)-deoxyribonucleotide residue (CHEBI:167181)
- a 3'-end 2'-deoxyribonucleotide-(2,3-dehydro-2,3-deoxyribose 5'-phosphate)-DNA: GENERIC:16897; reactive part 3'-end deoxyribonucleotide 2,3-dehydro-2,3-deoxyribose phosphate residue (CHEBI:157695)
- a 5'-end 5'-phospho-2'-deoxyribonucleoside-DNA: GENERIC:13180; reactive part 5'-phosphate 2'-deoxynucleoside residue (CHEBI:136412)
- H(+) [hydron]: CHEBI:15378; formula H, charge 1; SMILES [H+]
Reaction SMILES (left to right): *O[C@H]1C[C@H](*)O[C@@H]1COP(=O)([O-])O[C@H]1C[C@H](O)O[C@@H]1COP(=O)([O-])O[C@H]1C[C@H](*)O[C@@H]1COP(*)(=O)[O-]>>*[C@H]1C[C@H](OP(=O)([O-])OC[C@@H](O)/C=C/C=O)[C@@H](COP(*)(=O)[O-])O1.*O[C@H]1C[C@H](*)O[C@@H]1COP(=O)([O-])[O-].[H+]
Status: approved, chemically balanced.
Gene Ontology function: GO:0140078 class I DNA-(apurinic or apyrimidinic site) endonuclease activity
Cross-references: EcoCyc 4.2.99.18-RXN; MetaCyc 4.2.99.18-RXN

- Mycobacterium avium (strain 104): mutM, Formamidopyrimidine-DNA glycosylase (A0QJ66; by sequence model)
- Mycobacterium bovis (strain ATCC BAA-935 / AF2122/97): nth, Endonuclease III (P63541; by sequence model); mutM, Formamidopyrimidine-DNA glycosylase (P64151); nei2, Endonuclease 8 2 (P64157; by sequence model); nei1, Endonuclease 8 1 (P64159)
- Mycobacterium bovis (strain BCG / Pasteur 1173P2): mutM, Formamidopyrimidine-DNA glycosylase (A1KMR9; by sequence model)
- Mycobacterium bovis (strain BCG / Tokyo 172 / ATCC 35737 / TMC 1019): mutM, Formamidopyrimidine-DNA glycosylase (C1AG40; by sequence model)
- Mycobacterium leprae (strain Br4923): mutM, Formamidopyrimidine-DNA glycosylase (B8ZRZ2; by sequence model)
- Mycobacterium leprae (strain TN): mutM, Formamidopyrimidine-DNA glycosylase (O69470); nth, Endonuclease III (Q9CB92; by sequence model)
- Mycobacterium marinum (strain ATCC BAA-535 / M): mutM, Formamidopyrimidine-DNA glycosylase (B2HJJ6; by sequence model)
- Mycobacterium sp. (strain JLS): mutM, Formamidopyrimidine-DNA glycosylase (A3PXU1; by sequence model)
- Mycobacterium sp. (strain KMS): mutM, Formamidopyrimidine-DNA glycosylase (A1UED7; by sequence model)
- Mycobacterium sp. (strain MCS): mutM, Formamidopyrimidine-DNA glycosylase (Q1BAM5; by sequence model)
- Mycobacterium tuberculosis (strain ATCC 25177 / H37Ra): mutM, Formamidopyrimidine-DNA glycosylase (A5U6T0; by sequence model)
- Mycobacterium tuberculosis (strain ATCC 25618 / H37Rv): nei1, Endonuclease 8 1 (P9WNB9); nei2, Endonuclease 8 2 (P9WNC1; by sequence model); fpg1, Formamidopyrimidine-DNA glycosylase 1 (P9WNC3); nth, Endonuclease III (P9WQ11; by sequence model)
- Mycobacterium tuberculosis (strain CDC 1551 / Oshkosh): nei1, Endonuclease 8 1 (P9WNB8); nei2, Endonuclease 8 2 (P9WNC0; by sequence model); fpg1, Formamidopyrimidine-DNA glycosylase 1 (P9WNC2); nth, Endonuclease III (P9WQ10; by sequence model)
- Mycobacterium ulcerans (strain Agy99): mutM, Formamidopyrimidine-DNA glycosylase (A0PQ49; by sequence model)
- Mycobacteroides abscessus (strain ATCC 19977 / DSM 44196 / CCUG 20993 / CIP 104536 / JCM 13569 / NCTC 13031 / TMC 1543 / L948) (Mycobacterium abscessus): mutM, Formamidopyrimidine-DNA glycosylase (B1MDL2; by sequence model)
- Mycolicibacterium gilvum (strain PYR-GCK) (Mycobacterium gilvum (strain PYR-GCK)): mutM, Formamidopyrimidine-DNA glycosylase (A4TE57; by sequence model)
- Mycolicibacterium paratuberculosis (strain ATCC BAA-968 / K-10) (Mycobacterium paratuberculosis): mutM, Formamidopyrimidine-DNA glycosylase (Q73VL9; by sequence model)
- Mycolicibacterium vanbaalenii (strain DSM 7251 / JCM 13017 / BCRC 16820 / KCTC 9966 / NRRL B-24157 / PYR-1) (Mycobacterium vanbaalenii): mutM, Formamidopyrimidine-DNA glycosylase (A1T737; by sequence model)
- Mycoplasma mobile (strain ATCC 43663 / 163K / NCTC 11711) (Mesomycoplasma mobile): mutM, Formamidopyrimidine-DNA glycosylase (Q6KHS0; by sequence model)
- Mycoplasmoides genitalium (strain ATCC 33530 / DSM 19775 / NCTC 10195 / G37) (Mycoplasma genitalium): mutM, Formamidopyrimidine-DNA glycosylase (P55825)
- Mycoplasmoides pneumoniae (strain ATCC 29342 / M129 / Subtype 1) (Mycoplasma pneumoniae): mutM, Formamidopyrimidine-DNA glycosylase (P75402)
- Mycoplasmopsis pulmonis (strain UAB CTIP) (Mycoplasma pulmonis): mutM, Formamidopyrimidine-DNA glycosylase (Q98QQ1)
- Nanoarchaeum equitans (strain Kin4-M): NEQ515, N-glycosylase/DNA lyase (Q74MX2; by sequence model)
- Neisseria gonorrhoeae (strain ATCC 700825 / FA 1090): mutM, Formamidopyrimidine-DNA glycosylase (Q5F8Z9; by sequence model)
- Neisseria meningitidis serogroup A / serotype 4A (strain DSM 15465 / Z2491): mutM, Formamidopyrimidine-DNA glycosylase (P57014)
- Neisseria meningitidis serogroup B (strain ATCC BAA-335 / MC58): mutM, Formamidopyrimidine-DNA glycosylase (P55044)
- Nitratidesulfovibrio vulgaris (strain ATCC 29579 / DSM 644 / CCUG 34227 / NCIMB 8303 / VKM B-1760 / Hildenborough) (Desulfovibrio vulgaris): mutM, Formamidopyrimidine-DNA glycosylase (Q726D5; by sequence model)
- Nitrobacter winogradskyi (strain ATCC 25391 / DSM 10237 / CIP 104748 / NCIMB 11846 / Nb-255): mutM, Formamidopyrimidine-DNA glycosylase (Q3SWN3; by sequence model)
- Nitrosococcus oceani (strain ATCC 19707 / BCRC 17464 / JCM 30415 / NCIMB 11848 / C-107): mutM, Formamidopyrimidine-DNA glycosylase (Q3J7U5; by sequence model)
- Nitrosomonas europaea (strain ATCC 19718 / CIP 103999 / KCTC 2705 / NBRC 14298): mutM, Formamidopyrimidine-DNA glycosylase (Q82S12; by sequence model)
- Nitrosomonas eutropha (strain DSM 101675 / C91 / Nm57): mutM, Formamidopyrimidine-DNA glycosylase (Q0AD66; by sequence model)
- Nitrosospira multiformis (strain ATCC 25196 / NCIMB 11849 / C 71): mutM, Formamidopyrimidine-DNA glycosylase (Q2YBI1; by sequence model)
- Nocardia farcinica (strain IFM 10152): mutM, Formamidopyrimidine-DNA glycosylase (Q5YS09; by sequence model)
- Nocardioides sp. (strain ATCC BAA-499 / JS614): mutM, Formamidopyrimidine-DNA glycosylase (A1SLU7; by sequence model)
- Nostoc punctiforme (strain ATCC 29133 / PCC 73102): mutM, Formamidopyrimidine-DNA glycosylase (B2J5G0; by sequence model)
- Nostoc sp. (strain PCC 7120 / SAG 25.82 / UTEX 2576): mutM, Formamidopyrimidine-DNA glycosylase (Q8YP80; by sequence model)
- Novosphingobium aromaticivorans (strain ATCC 700278 / DSM 12444 / CCUG 56034 / CIP 105152 / NBRC 16084 / F199): mutM, Formamidopyrimidine-DNA glycosylase (Q2GAT0; by sequence model)
- Oceanobacillus iheyensis (strain DSM 14371 / CIP 107618 / JCM 11309 / KCTC 3954 / HTE831): mutM, Formamidopyrimidine-DNA glycosylase (Q8EPE6; by sequence model)
- Oryctolagus cuniculus (Rabbit): RPS3, Small ribosomal subunit protein uS3 (G1TNM3; by similarity)
- Paraburkholderia phymatum (strain DSM 17167 / CIP 108236 / LMG 21445 / STM815) (Burkholderia phymatum): mutM, Formamidopyrimidine-DNA glycosylase (B2JCP3; by sequence model)
- Paraburkholderia phytofirmans (strain DSM 17436 / LMG 22146 / PsJN) (Burkholderia phytofirmans): mutM, Formamidopyrimidine-DNA glycosylase (B2SXG9; by sequence model)
- Paraburkholderia xenovorans (strain LB400): mutM, Formamidopyrimidine-DNA glycosylase (Q145W8; by sequence model)
- Paracoccus denitrificans (strain Pd 1222): mutM, Formamidopyrimidine-DNA glycosylase (A1BAN2; by sequence model)
- Parafrankia sp. (strain EAN1pec): mutM, Formamidopyrimidine-DNA glycosylase (A8L594; by sequence model)
- Parasynechococcus marenigrum (strain WH8102): mutM, Formamidopyrimidine-DNA glycosylase (Q7U4V2; by sequence model)
- Parvibaculum lavamentivorans (strain DS-1 / DSM 13023 / NCIMB 13966): mutM, Formamidopyrimidine-DNA glycosylase (A7HZC4; by sequence model)
- Pasteurella multocida (strain Pm70): mutM, Formamidopyrimidine-DNA glycosylase (P57910)
- Pectobacterium atrosepticum (strain SCRI 1043 / ATCC BAA-672) (Erwinia carotovora subsp. atroseptica): nei, Endonuclease 8 (Q6D7H0; by sequence model); mutM, Formamidopyrimidine-DNA glycosylase (Q6DAV4; by sequence model)
- Pectobacterium carotovorum subsp. carotovorum (strain PC1): nei, Endonuclease 8 (C6DCC8; by sequence model); mutM, Formamidopyrimidine-DNA glycosylase (C6DIB8; by sequence model)
- Pediococcus pentosaceus (strain ATCC 25745 / CCUG 21536 / LMG 10740 / 183-1w): mutM, Formamidopyrimidine-DNA glycosylase (Q03GC2; by sequence model)
- Pelobacter propionicus (strain DSM 2379 / NBRC 103807 / OttBd1): mutM, Formamidopyrimidine-DNA glycosylase (A1AV29; by sequence model)
- Pelotomaculum thermopropionicum (strain DSM 13744 / JCM 10971 / SI): mutM, Formamidopyrimidine-DNA glycosylase (A5D0T6; by sequence model)
- Phenylobacterium zucineum (strain HLK1): mutM, Formamidopyrimidine-DNA glycosylase (B4RC43; by sequence model)
- Photobacterium damsela subsp. piscicida (Pasteurella piscicida): mutM, Formamidopyrimidine-DNA glycosylase (Q8VW76; by sequence model)
- Photobacterium profundum (strain SS9): mutM, Formamidopyrimidine-DNA glycosylase (Q6LVN0; by sequence model)
- Photorhabdus laumondii subsp. laumondii (strain DSM 15139 / CIP 105565 / TT01) (Photorhabdus luminescens subsp. laumondii): mutM, Formamidopyrimidine-DNA glycosylase (Q7MY36; by sequence model)
- Picrophilus torridus (strain ATCC 700027 / DSM 9790 / JCM 10055 / NBRC 100828 / KAW 2/3): ogg, 8-oxoguanine DNA glycosylase/AP lyase (Q6L1T6; by sequence model)
- Polaromonas naphthalenivorans (strain CJ2): mutM, Formamidopyrimidine-DNA glycosylase (A1VKP2; by sequence model)
- Polaromonas sp. (strain JS666 / ATCC BAA-500): mutM, Formamidopyrimidine-DNA glycosylase (Q12DZ5; by sequence model)
- Polynucleobacter necessarius subsp. necessarius (strain STIR1): mutM, Formamidopyrimidine-DNA glycosylase (B1XS61; by sequence model)
- Pongo abelii (Sumatran orangutan) (Pongo pygmaeus abelii): RPS3, Small ribosomal subunit protein uS3 (Q5R465; by similarity); NEIL2, Endonuclease 8-like 2 (Q5RAJ7; by sequence model)
- Prochlorococcus marinus (strain AS9601): mutM, Formamidopyrimidine-DNA glycosylase (A2BPD1; by sequence model)
- Prochlorococcus marinus (strain MIT 9211): mutM, Formamidopyrimidine-DNA glycosylase (A9BDY5; by sequence model)
- Prochlorococcus marinus (strain MIT 9215): mutM, Formamidopyrimidine-DNA glycosylase (A8G2Y9; by sequence model)
- Prochlorococcus marinus (strain MIT 9301): mutM, Formamidopyrimidine-DNA glycosylase (A3PB53; by sequence model)
- Prochlorococcus marinus (strain MIT 9312): mutM, Formamidopyrimidine-DNA glycosylase (Q31CK0; by sequence model)
- Prochlorococcus marinus (strain MIT 9313): mutM, Formamidopyrimidine-DNA glycosylase (Q7V8Y5; by sequence model)
- Prochlorococcus marinus (strain MIT 9515): mutM, Formamidopyrimidine-DNA glycosylase (A2BUV8; by sequence model)
- Prochlorococcus marinus (strain NATL1A): mutM, Formamidopyrimidine-DNA glycosylase (A2C0H4; by sequence model)
- Prochlorococcus marinus (strain NATL2A): mutM, Formamidopyrimidine-DNA glycosylase (Q46H41; by sequence model)
- Prochlorococcus marinus (strain SARG / CCMP1375 / SS120): mutM, Formamidopyrimidine-DNA glycosylase (Q7VDK6; by sequence model)
- Prochlorococcus marinus subsp. pastoris (strain CCMP1986 / NIES-2087 / MED4): mutM, Formamidopyrimidine-DNA glycosylase (Q7V2X4; by sequence model)
- Proteus mirabilis (strain HI4320): mutM, Formamidopyrimidine-DNA glycosylase (B4F0X6; by sequence model)
- Protochlamydia amoebophila (strain UWE25): mutM, Formamidopyrimidine-DNA glycosylase (Q6MCT3; by sequence model)
- Pseudoalteromonas atlantica (strain T6c / ATCC BAA-1087): mutM, Formamidopyrimidine-DNA glycosylase (Q15ZV5; by sequence model)
- Pseudomonas aeruginosa (strain ATCC 15692 / DSM 22644 / CIP 104116 / JCM 14847 / LMG 12228 / 1C / PRS 101 / PAO1): mutM, Formamidopyrimidine-DNA glycosylase (Q9L7T2; by sequence model)
- Pseudomonas aeruginosa (strain LESB58): mutM, Formamidopyrimidine-DNA glycosylase (B7V2S0; by sequence model)
- Pseudomonas aeruginosa (strain UCBPP-PA14): mutM, Formamidopyrimidine-DNA glycosylase (Q02U58; by sequence model)
- Pseudomonas entomophila (strain DSM 28517 / CCUG 61470 / CECT 7985 / L48): mutM, Formamidopyrimidine-DNA glycosylase (Q1IGF3; by sequence model)
- Pseudomonas fluorescens (strain ATCC BAA-477 / NRRL B-23932 / Pf-5): mutM, Formamidopyrimidine-DNA glycosylase (Q4K4A5; by sequence model)
- Pseudomonas fluorescens (strain Pf0-1): mutM, Formamidopyrimidine-DNA glycosylase (Q3K566; by sequence model)
- Pseudomonas fluorescens (strain SBW25): mutM, Formamidopyrimidine-DNA glycosylase (C3K3N6; by sequence model)
- Pseudomonas paraeruginosa (strain DSM 24068 / PA7) (Pseudomonas aeruginosa (strain PA7)): mutM, Formamidopyrimidine-DNA glycosylase (A6UYG0; by sequence model)
- Pseudomonas putida (strain ATCC 47054 / DSM 6125 / CFBP 8728 / NCIMB 11950 / KT2440): mutM, Formamidopyrimidine-DNA glycosylase (Q88CQ5; by sequence model)
- Pseudomonas putida (strain ATCC 700007 / DSM 6899 / JCM 31910 / BCRC 17059 / LMG 24140 / F1): mutM, Formamidopyrimidine-DNA glycosylase (A5WAF9; by sequence model)
- Pseudomonas putida (strain GB-1): mutM, Formamidopyrimidine-DNA glycosylase (B0KN79; by sequence model)
- Pseudomonas putida (strain W619): mutM, Formamidopyrimidine-DNA glycosylase (B1J2M4; by sequence model)
- Pseudomonas savastanoi pv. phaseolicola (strain 1448A / Race 6) (Pseudomonas syringae pv. phaseolicola (strain 1448A / Race 6)): mutM, Formamidopyrimidine-DNA glycosylase (Q48CK1; by sequence model)
- Pseudomonas syringae pv. syringae (strain B728a): mutM, Formamidopyrimidine-DNA glycosylase (Q4ZM34; by sequence model)
- Pseudomonas syringae pv. tomato (strain ATCC BAA-871 / DC3000): mutM, Formamidopyrimidine-DNA glycosylase (Q88AH6; by sequence model)
- Psychrobacter arcticus (strain DSM 17307 / VKM B-2377 / 273-4): mutM, Formamidopyrimidine-DNA glycosylase (Q4FUU7; by sequence model)
- Psychromonas ingrahamii (strain DSM 17664 / CCUG 51855 / 37): mutM, Formamidopyrimidine-DNA glycosylase (A1SR12; by sequence model)
- Pyrococcus abyssi (strain GE5 / Orsay): PYRAB10170, N-glycosylase/DNA lyase (Q9UZY0; by sequence model)
- Pyrococcus furiosus (strain ATCC 43587 / DSM 3638 / JCM 8422 / Vc1): PF0904, N-glycosylase/DNA lyase (Q8U2D5; by sequence model)
- Pyrococcus horikoshii (strain ATCC 700860 / DSM 12428 / JCM 9974 / NBRC 100139 / OT-3): PH1229, N-glycosylase/DNA lyase (O58954; by sequence model)
- Ralstonia nicotianae (strain ATCC BAA-1114 / GMI1000) (Ralstonia solanacearum): mutM, Formamidopyrimidine-DNA glycosylase (Q8Y2D7; by sequence model)
- Ralstonia pickettii (strain 12J): mutM, Formamidopyrimidine-DNA glycosylase (B2UES0; by sequence model)
- Rattus norvegicus (Rat): Ogg1, N-glycosylase/DNA lyase (O70249); Polb, DNA polymerase beta (P06766; by similarity); Rps3, Small ribosomal subunit protein uS3 (P62909; by similarity)
- Rhizobium etli (strain ATCC 51251 / DSM 11541 / JCM 21823 / NBRC 15573 / CFN 42): mutM, Formamidopyrimidine-DNA glycosylase (Q2KDA9; by sequence model)
- Rhizobium etli (strain CIAT 652): mutM, Formamidopyrimidine-DNA glycosylase (B3PZ93; by sequence model)
- Rhizobium johnstonii (strain DSM 114642 / LMG 32736 / 3841) (Rhizobium leguminosarum bv. viciae): mutM, Formamidopyrimidine-DNA glycosylase (Q1MMD9; by sequence model)
- Rhizobium leguminosarum bv. trifolii (strain WSM2304): mutM, Formamidopyrimidine-DNA glycosylase (B5ZYK9; by sequence model)
- Rhizobium meliloti (strain 1021) (Ensifer meliloti) (Sinorhizobium meliloti): mutM, Formamidopyrimidine-DNA glycosylase (Q59752)
- Rhizorhabdus wittichii (strain DSM 6014 / CCUG 31198 / JCM 15750 / NBRC 105917 / EY 4224 / RW1) (Sphingomonas wittichii): mutM, Formamidopyrimidine-DNA glycosylase (A5VG06; by sequence model)
- Rhodococcus erythropolis (strain PR4 / NBRC 100887): mutM, Formamidopyrimidine-DNA glycosylase (C0ZXQ5; by sequence model)
- Rhodococcus jostii (strain RHA1): mutM, Formamidopyrimidine-DNA glycosylase (Q0S2E0; by sequence model)
- Rhodococcus opacus (strain B4): mutM, Formamidopyrimidine-DNA glycosylase (C1B2Q5; by sequence model)
- Rhodopseudomonas palustris (strain ATCC BAA-98 / CGA009): mutM, Formamidopyrimidine-DNA glycosylase (Q6NDM1; by sequence model)
- Rhodopseudomonas palustris (strain BisA53): mutM, Formamidopyrimidine-DNA glycosylase (Q07UF4; by sequence model)
- Rhodopseudomonas palustris (strain BisB18): mutM, Formamidopyrimidine-DNA glycosylase (Q21CD4; by sequence model)
- Rhodopseudomonas palustris (strain BisB5): mutM, Formamidopyrimidine-DNA glycosylase (Q13EN7; by sequence model)
- Rhodopseudomonas palustris (strain HaA2): mutM, Formamidopyrimidine-DNA glycosylase (Q2J2I0; by sequence model)
- Rhodopseudomonas palustris (strain TIE-1): mutM, Formamidopyrimidine-DNA glycosylase (B3Q620; by sequence model)
- Rhodospirillum centenum (strain ATCC 51521 / SW): mutM, Formamidopyrimidine-DNA glycosylase (B6IVU4; by sequence model)
- Rhodospirillum rubrum (strain ATCC 11170 / ATH 1.1.1 / DSM 467 / LMG 4362 / NCIMB 8255 / S1): mutM, Formamidopyrimidine-DNA glycosylase (Q2RMQ2; by sequence model)
- Rickettsia africae (strain ESF-5): mutM, Formamidopyrimidine-DNA glycosylase (C3PLF5; by sequence model)
- Rickettsia bellii (strain OSU 85-389): mutM, Formamidopyrimidine-DNA glycosylase (A8GXR0; by sequence model)
- Rickettsia bellii (strain RML369-C): mutM, Formamidopyrimidine-DNA glycosylase (Q1RJY6; by sequence model)
- Rickettsia canadensis (strain McKiel): mutM, Formamidopyrimidine-DNA glycosylase (A8EZP5; by sequence model)
- Rickettsia conorii (strain ATCC VR-613 / Malish 7): nth, Endonuclease III (Q92GH4; by sequence model); mutM, Formamidopyrimidine-DNA glycosylase (Q92GT4; by sequence model)
- Rickettsia felis (strain ATCC VR-1525 / URRWXCal2) (Rickettsia azadi): nth, Endonuclease III (Q4UK93; by sequence model); mutM, Formamidopyrimidine-DNA glycosylase (Q4UMW5; by sequence model)
- Rickettsia massiliae (strain Mtu5): mutM, Formamidopyrimidine-DNA glycosylase (A8F2H0; by sequence model)
- Rickettsia peacockii (strain Rustic): mutM, Formamidopyrimidine-DNA glycosylase (C4K2K4; by sequence model)
- Rickettsia prowazekii (strain Madrid E): nth, Endonuclease III (O05956; by sequence model)
- Rickettsia rickettsii (strain Iowa): mutM, Formamidopyrimidine-DNA glycosylase (B0BUU0; by sequence model)
- Rickettsia rickettsii (strain Sheila Smith): mutM, Formamidopyrimidine-DNA glycosylase (A8GTA0; by sequence model)
- Rickettsia typhi (strain ATCC VR-144 / Wilmington): nth, Endonuclease III (Q68W04; by sequence model)
- Rippkaea orientalis (strain PCC 8801 / RF-1) (Cyanothece sp. (strain PCC 8801)): mutM, Formamidopyrimidine-DNA glycosylase (B7K1T1; by sequence model)
- Roseiflexus castenholzii (strain DSM 13941 / HLO8): mutM, Formamidopyrimidine-DNA glycosylase (A7NQM8; by sequence model)
- Roseiflexus sp. (strain RS-1): mutM, Formamidopyrimidine-DNA glycosylase (A5UUN1; by sequence model)
- Roseobacter denitrificans (strain ATCC 33942 / OCh 114) (Erythrobacter sp. (strain OCh 114)) (Roseobacter denitrificans): mutM, Formamidopyrimidine-DNA glycosylase (Q16DL0; by sequence model)
- Ruegeria pomeroyi (strain ATCC 700808 / DSM 15171 / DSS-3) (Silicibacter pomeroyi): mutM, Formamidopyrimidine-DNA glycosylase (Q5LWT9; by sequence model)
- Ruegeria sp. (strain TM1040) (Silicibacter sp.): mutM, Formamidopyrimidine-DNA glycosylase (Q1GC55; by sequence model)
- Ruthia magnifica subsp. Calyptogena magnifica: mutM, Formamidopyrimidine-DNA glycosylase (A1AW02; by sequence model)
- Saccharolobus islandicus (strain L.S.2.15 / Lassen #1) (Sulfolobus islandicus): ogg, 8-oxoguanine DNA glycosylase/AP lyase (C3MPU9; by sequence model)
- Saccharolobus islandicus (strain M.14.25 / Kamchatka #1) (Sulfolobus islandicus): ogg, 8-oxoguanine DNA glycosylase/AP lyase (C3MUW1; by sequence model)
- Saccharolobus islandicus (strain M.16.27) (Sulfolobus islandicus): ogg, 8-oxoguanine DNA glycosylase/AP lyase (C3N5H5; by sequence model)
- Saccharolobus islandicus (strain M.16.4 / Kamchatka #3) (Sulfolobus islandicus): ogg, 8-oxoguanine DNA glycosylase/AP lyase (C4KH41; by sequence model)
- Saccharolobus islandicus (strain Y.G.57.14 / Yellowstone #1) (Sulfolobus islandicus): ogg, 8-oxoguanine DNA glycosylase/AP lyase (C3NE39; by sequence model)
- Saccharolobus islandicus (strain Y.N.15.51 / Yellowstone #2) (Sulfolobus islandicus): ogg, 8-oxoguanine DNA glycosylase/AP lyase (C3NHM4; by sequence model)
- Saccharolobus solfataricus (strain ATCC 35092 / DSM 1617 / JCM 11322 / P2) (Sulfolobus solfataricus): ogg, 8-oxoguanine DNA glycosylase/AP lyase (Q97ZK2; by sequence model)
- Saccharophagus degradans (strain 2-40 / ATCC 43961 / DSM 17024): mutM, Formamidopyrimidine-DNA glycosylase (Q21EE3; by sequence model)
- Saccharopolyspora erythraea (strain ATCC 11635 / DSM 40517 / JCM 4748 / NBRC 13426 / NCIMB 8594 / NRRL 2338): mutM, Formamidopyrimidine-DNA glycosylase (A4FMJ7; by sequence model)
- Salinispora arenicola (strain CNS-205): mutM, Formamidopyrimidine-DNA glycosylase (A8M661; by sequence model)
- Salinispora tropica (strain ATCC BAA-916 / DSM 44818 / JCM 13857 / NBRC 105044 / CNB-440): mutM, Formamidopyrimidine-DNA glycosylase (A4X4F8; by sequence model)
- Salmonella agona (strain SL483): mutM, Formamidopyrimidine-DNA glycosylase (B5EXE0; by sequence model); nei, Endonuclease 8 (B5EZF2; by sequence model)
- Salmonella arizonae (strain ATCC BAA-731 / CDC346-86 / RSK2980): nei, Endonuclease 8 (A9MJM8; by sequence model); mutM, Formamidopyrimidine-DNA glycosylase (A9MKN9; by sequence model)
- Salmonella choleraesuis (strain SC-B67): mutM, Formamidopyrimidine-DNA glycosylase (Q57IA7; by sequence model); nei, Endonuclease 8 (Q57RM1; by sequence model)
- Salmonella dublin (strain CT_02021853): mutM, Formamidopyrimidine-DNA glycosylase (B5FM59; by sequence model); nei, Endonuclease 8 (B5FNF0; by sequence model)
- Salmonella enteritidis PT4 (strain P125109): nei, Endonuclease 8 (B5QWF8; by sequence model); mutM, Formamidopyrimidine-DNA glycosylase (B5R5F9; by sequence model)
- Salmonella gallinarum (strain 287/91 / NCTC 13346): nei, Endonuclease 8 (B5R679; by sequence model); mutM, Formamidopyrimidine-DNA glycosylase (B5RGF2; by sequence model)
- Salmonella heidelberg (strain SL476): mutM, Formamidopyrimidine-DNA glycosylase (B4T9C0; by sequence model); nei, Endonuclease 8 (B4TBC8; by sequence model)
- Salmonella newport (strain SL254): mutM, Formamidopyrimidine-DNA glycosylase (B4SXD7; by sequence model); nei, Endonuclease 8 (B4SZD3; by sequence model)
- Salmonella paratyphi A (strain AKU_12601): nei, Endonuclease 8 (B5BC82; by sequence model); mutM, Formamidopyrimidine-DNA glycosylase (B5BI09; by sequence model)
- Salmonella paratyphi A (strain ATCC 9150 / SARB42): mutM, Formamidopyrimidine-DNA glycosylase (Q5PC09; by sequence model); nei, Endonuclease 8 (Q5PCL7; by sequence model)
- Salmonella paratyphi B (strain ATCC BAA-1250 / SPB7): nei, Endonuclease 8 (A9MTR2; by sequence model); mutM, Formamidopyrimidine-DNA glycosylase (A9MVN0; by sequence model)
- Salmonella paratyphi C (strain RKS4594): nei, Endonuclease 8 (C0PWD7; by sequence model); mutM, Formamidopyrimidine-DNA glycosylase (C0Q1W8; by sequence model)
- Salmonella schwarzengrund (strain CVM19633): nei, Endonuclease 8 (B4TQ44; by sequence model); mutM, Formamidopyrimidine-DNA glycosylase (B4TZX7; by sequence model)
- Salmonella typhi: mutM, Formamidopyrimidine-DNA glycosylase (Q8Z2H2; by sequence model); nei, Endonuclease 8 (Q8Z8D2; by sequence model)
- Salmonella typhimurium (strain LT2 / SGSC1412 / ATCC 700720): mutM, Formamidopyrimidine-DNA glycosylase (O54326); nei, Endonuclease 8 (P0CL05; by sequence model)
- Salmonella typhimurium (strain SL1344): nei, Endonuclease 8 (E1W9M1; by sequence model)
- Serratia marcescens: mutM, Formamidopyrimidine-DNA glycosylase (Q9X981; by sequence model)
- Serratia proteamaculans (strain 568): mutM, Formamidopyrimidine-DNA glycosylase (A8GLE2; by sequence model)
- Shewanella amazonensis (strain ATCC BAA-1098 / SB2B): mutM, Formamidopyrimidine-DNA glycosylase (A1S1S3; by sequence model)
- Shewanella baltica (strain OS155 / ATCC BAA-1091): mutM, Formamidopyrimidine-DNA glycosylase (A3CYP7; by sequence model)
- Shewanella baltica (strain OS185): mutM, Formamidopyrimidine-DNA glycosylase (A6WUE9; by sequence model)
- Shewanella baltica (strain OS195): mutM, Formamidopyrimidine-DNA glycosylase (A9KW47; by sequence model)
- Shewanella baltica (strain OS223): mutM, Formamidopyrimidine-DNA glycosylase (B8EDQ9; by sequence model)
- Shewanella denitrificans (strain OS217 / ATCC BAA-1090 / DSM 15013): mutM, Formamidopyrimidine-DNA glycosylase (Q12SR9; by sequence model)
- Shewanella halifaxensis (strain HAW-EB4): mutM, Formamidopyrimidine-DNA glycosylase (B0TN04; by sequence model)
- Shewanella loihica (strain ATCC BAA-1088 / PV-4): mutM, Formamidopyrimidine-DNA glycosylase (A3QJA8; by sequence model)
- Shewanella oneidensis (strain ATCC 700550 / JCM 31522 / CIP 106686 / LMG 19005 / NCIMB 14063 / MR-1): mutM, Formamidopyrimidine-DNA glycosylase (Q8E8D9; by sequence model)
- Shewanella pealeana (strain ATCC 700345 / ANG-SQ1): mutM, Formamidopyrimidine-DNA glycosylase (A8HA27; by sequence model)
- Shewanella piezotolerans (strain WP3 / JCM 13877): mutM, Formamidopyrimidine-DNA glycosylase (B8CVD1; by sequence model)
- Shewanella sp. (strain ANA-3): mutM, Formamidopyrimidine-DNA glycosylase (A0L2N2; by sequence model)
- Shewanella sp. (strain MR-4): mutM, Formamidopyrimidine-DNA glycosylase (Q0HDC3; by sequence model)
- Shewanella sp. (strain MR-7): mutM, Formamidopyrimidine-DNA glycosylase (Q0HPK4; by sequence model)
- Shewanella sp. (strain W3-18-1): mutM, Formamidopyrimidine-DNA glycosylase (A1RE25; by sequence model)
- Shewanella woodyi (strain ATCC 51908 / MS32): mutM, Formamidopyrimidine-DNA glycosylase (B1KL38; by sequence model)
- Shigella boydii serotype 18 (strain CDC 3083-94 / BS512): mutM, Formamidopyrimidine-DNA glycosylase (B2TTU9; by sequence model); nei, Endonuclease 8 (B2TU97; by sequence model)
- Shigella boydii serotype 4 (strain Sb227): mutM, Formamidopyrimidine-DNA glycosylase (Q31UZ1; by sequence model); nei, Endonuclease 8 (Q324J6; by sequence model)
- Shigella dysenteriae serotype 1 (strain Sd197): mutM, Formamidopyrimidine-DNA glycosylase (Q329M2; by sequence model); nei, Endonuclease 8 (Q32IL9; by sequence model)
- Shigella flexneri: mutM, Formamidopyrimidine-DNA glycosylase (P64149; by sequence model); nei, Endonuclease 8 (Q83LZ7; by sequence model)
- Shigella flexneri serotype 5b (strain 8401): mutM, Formamidopyrimidine-DNA glycosylase (Q0SYG3; by sequence model); nei, Endonuclease 8 (Q0T6V4; by sequence model)
- Shigella sonnei (strain Ss046): mutM, Formamidopyrimidine-DNA glycosylase (Q3YVZ7; by sequence model); nei, Endonuclease 8 (Q3Z489; by sequence model)
- Shouchella clausii (strain KSM-K16) (Alkalihalobacillus clausii): mutM, Formamidopyrimidine-DNA glycosylase (Q5WEG7; by sequence model)
- Sinorhizobium fredii (strain NBRC 101917 / NGR234): mutM, Formamidopyrimidine-DNA glycosylase (C3MCY7; by sequence model)
- Sinorhizobium medicae (strain WSM419) (Ensifer medicae): mutM, Formamidopyrimidine-DNA glycosylase (A6UFF8; by sequence model)
- Sodalis glossinidius (strain morsitans): mutM, Formamidopyrimidine-DNA glycosylase (Q2NQU4; by sequence model)
- Solibacter usitatus (strain Ellin6076): mutM, Formamidopyrimidine-DNA glycosylase (Q01RU9; by sequence model)
- Sphingopyxis alaskensis (strain DSM 13593 / LMG 18877 / RB2256) (Sphingomonas alaskensis): mutM, Formamidopyrimidine-DNA glycosylase (Q1GN82; by sequence model)
- Stenotrophomonas maltophilia (strain K279a): mutM, Formamidopyrimidine-DNA glycosylase (B2FU49; by sequence model)
- Stenotrophomonas maltophilia (strain R551-3): mutM, Formamidopyrimidine-DNA glycosylase (B4SRN0; by sequence model)
- Streptococcus agalactiae serotype III (strain NEM316): mutM, Formamidopyrimidine-DNA glycosylase (P64152; by sequence model)
- Streptococcus agalactiae serotype Ia (strain ATCC 27591 / A909 / CDC SS700): mutM, Formamidopyrimidine-DNA glycosylase (Q3K028; by sequence model)
- Streptococcus agalactiae serotype V (strain ATCC BAA-611 / 2603 V/R): mutM, Formamidopyrimidine-DNA glycosylase (P64153; by sequence model)
- Streptococcus mutans serotype c (strain ATCC 700610 / UA159): mutM, Formamidopyrimidine-DNA glycosylase (P55045)
- Streptococcus pneumoniae (strain ATCC BAA-255 / R6): mutM, Formamidopyrimidine-DNA glycosylase (Q8DQ33; by sequence model)
- Streptococcus pneumoniae serotype 4 (strain ATCC BAA-334 / TIGR4): mutM, Formamidopyrimidine-DNA glycosylase (Q97R61; by sequence model)
- Streptococcus pyogenes serotype M1: mutM, Formamidopyrimidine-DNA glycosylase (Q9A131; by sequence model)
- Streptococcus pyogenes serotype M18 (strain MGAS8232): mutM, Formamidopyrimidine-DNA glycosylase (Q8P250; by sequence model)
- Streptococcus pyogenes serotype M28 (strain MGAS6180): mutM, Formamidopyrimidine-DNA glycosylase (Q48UU6; by sequence model)
- Streptococcus pyogenes serotype M3 (strain ATCC BAA-595 / MGAS315): mutM, Formamidopyrimidine-DNA glycosylase (P0DB14; by sequence model)
- Streptococcus pyogenes serotype M3 (strain SSI-1): mutM, Formamidopyrimidine-DNA glycosylase (P0DB15; by sequence model)
- Streptococcus pyogenes serotype M6 (strain ATCC BAA-946 / MGAS10394): mutM, Formamidopyrimidine-DNA glycosylase (Q5XDE4; by sequence model)
- Streptococcus thermophilus (strain ATCC BAA-250 / LMG 18311): mutM, Formamidopyrimidine-DNA glycosylase (Q5M576; by sequence model)
- Streptococcus thermophilus (strain CNRZ 1066): mutM, Formamidopyrimidine-DNA glycosylase (Q5M0P0; by sequence model)
- Streptomyces avermitilis (strain ATCC 31267 / DSM 46492 / JCM 5070 / NBRC 14893 / NCIMB 12804 / NRRL 8165 / MA-4680): mutM, Formamidopyrimidine-DNA glycosylase (Q82JU0; by sequence model)
- Streptomyces coelicolor (strain ATCC BAA-471 / A3(2) / M145): nei, Probable endonuclease 8 2 (O86820; by sequence model); mutM, Formamidopyrimidine-DNA glycosylase (Q9ZBQ6)
- Streptomyces griseus subsp. griseus (strain JCM 4626 / CBS 651.72 / NBRC 13350 / KCC S-0626 / ISP 5235): mutM, Formamidopyrimidine-DNA glycosylase (B1VYY1; by sequence model)
- Stutzerimonas stutzeri (strain A1501) (Pseudomonas stutzeri): mutM, Formamidopyrimidine-DNA glycosylase (A4VRM9; by sequence model)
- Sulfurisphaera tokodaii (strain DSM 16993 / JCM 10545 / NBRC 100140 / 7) (Sulfolobus tokodaii): ogg, 8-oxoguanine DNA glycosylase/AP lyase (Q972A8; by sequence model)
- Sus scrofa (Pig): RPS3, Small ribosomal subunit protein uS3 (Q0Z8U2; by similarity)
- Symbiobacterium thermophilum (strain DSM 24528 / JCM 14929 / IAM 14863 / T): mutM, Formamidopyrimidine-DNA glycosylase (Q67R59; by sequence model)
- Synechococcus elongatus: mutM, Formamidopyrimidine-DNA glycosylase (P95744)
- Synechococcus sp. (strain ATCC 27144 / PCC 6301 / SAUG 1402/1) (Anacystis nidulans): mutM, Formamidopyrimidine-DNA glycosylase (Q08079)
- Synechocystis sp. (strain ATCC 27184 / PCC 6803 / Kazusa): nth, Endonuclease III (P73715; by sequence model); mutM, Formamidopyrimidine-DNA glycosylase (P74290)
- Syntrophomonas wolfei subsp. wolfei (strain DSM 2245B / Goettingen): mutM, Formamidopyrimidine-DNA glycosylase (Q0AVE3; by sequence model)
- Syntrophotalea carbinolica (strain DSM 2380 / NBRC 103641 / GraBd1) (Pelobacter carbinolicus): mutM, Formamidopyrimidine-DNA glycosylase (Q3A3F2; by sequence model)
- Teredinibacter turnerae (strain ATCC 39867 / T7901): mutM, Formamidopyrimidine-DNA glycosylase (C5BLG1; by sequence model)
- Thermobifida fusca (strain YX): mutM, Formamidopyrimidine-DNA glycosylase (Q47S77; by sequence model)
- Thermococcus kodakarensis (strain ATCC BAA-918 / JCM 12380 / KOD1) (Pyrococcus kodakaraensis (strain KOD1)): TK0940, N-glycosylase/DNA lyase (Q5JI79; by sequence model)
- Thermomicrobium roseum (strain ATCC 27502 / DSM 5159 / P-2): mutM, Formamidopyrimidine-DNA glycosylase (B9L1Z5; by sequence model)
- Thermoplasma acidophilum (strain ATCC 25905 / DSM 1728 / JCM 9062 / NBRC 15155 / AMRC-C165): ogg, 8-oxoguanine DNA glycosylase/AP lyase (Q9HM55; by sequence model)
- Thermosynechococcus vestitus (strain NIES-2133 / IAM M-273 / BP-1): mutM, Formamidopyrimidine-DNA glycosylase (P59065)
- Thermotoga maritima (strain ATCC 43589 / DSM 3109 / JCM 10099 / NBRC 100826 / MSB8): nth, Endonuclease III (Q9WYK0; by sequence model); ogg, 8-oxoguanine DNA glycosylase/AP lyase (Q9X2E1; by sequence model)
- Thermotoga neapolitana (strain ATCC 49049 / DSM 4359 / NBRC 107923 / NS-E): ogg, 8-oxoguanine DNA glycosylase/AP lyase (B9K7J6; by sequence model)
- Thermotoga petrophila (strain ATCC BAA-488 / DSM 13995 / JCM 10881 / RKU-1): ogg, 8-oxoguanine DNA glycosylase/AP lyase (A5ILP7; by sequence model)
- Thermotoga sp. (strain RQ2): ogg, 8-oxoguanine DNA glycosylase/AP lyase (B1LAK2; by sequence model)
- Thermus thermophilus (strain ATCC 27634 / DSM 579 / HB8): mutM, Formamidopyrimidine-DNA glycosylase (O50606)
- Thermus thermophilus (strain ATCC BAA-163 / DSM 7039 / HB27): mutM, Formamidopyrimidine-DNA glycosylase (Q72HN2; by sequence model)
- Thioalkalivibrio sulfidiphilus (strain HL-EbGR7): mutM, Formamidopyrimidine-DNA glycosylase (B8GUQ6; by sequence model)
- Thiobacillus denitrificans (strain ATCC 25259 / T1): mutM, Formamidopyrimidine-DNA glycosylase (Q3SLR9; by sequence model)
- Treponema pallidum (strain DSM 117211 / Nichols): nth, Endonuclease III (O83754; by sequence model)
- Trichodesmium erythraeum (strain IMS101): mutM, Formamidopyrimidine-DNA glycosylase (Q117D2; by sequence model)
- Trichormus variabilis (strain ATCC 29413 / PCC 7937) (Anabaena variabilis): mutM, Formamidopyrimidine-DNA glycosylase (Q3MDP1; by sequence model)
- Ureaplasma parvum serovar 3 (strain ATCC 700970): mutM, Formamidopyrimidine-DNA glycosylase (Q9PQ76; by sequence model)
- Variovorax paradoxus (strain S110): mutM, Formamidopyrimidine-DNA glycosylase (C5CYZ1; by sequence model)
- Vesicomyosocius okutanii subsp. Calyptogena okutanii (strain HA): mutM, Formamidopyrimidine-DNA glycosylase (A5CX90; by sequence model)
- Vibrio atlanticus (strain LGP32) (Vibrio splendidus (strain Mel32)): mutM, Formamidopyrimidine-DNA glycosylase (B7VHK6; by sequence model)
- Vibrio campbellii (strain ATCC BAA-1116): mutM, Formamidopyrimidine-DNA glycosylase (A7MSN3; by sequence model)
- Vibrio cholerae serotype O1 (strain ATCC 39315 / El Tor Inaba N16961): mutM, Formamidopyrimidine-DNA glycosylase (Q9KVC5; by sequence model)
- Vibrio cholerae serotype O1 (strain ATCC 39541 / Classical Ogawa 395 / O395): mutM, Formamidopyrimidine-DNA glycosylase (A5F407; by sequence model)
- Vibrio cholerae serotype O1 (strain M66-2): mutM, Formamidopyrimidine-DNA glycosylase (C3LQI3; by sequence model)
- Vibrio parahaemolyticus serotype O3:K6 (strain RIMD 2210633): mutM, Formamidopyrimidine-DNA glycosylase (Q87T81; by sequence model)
- Vibrio vulnificus (strain CMCP6): mutM, Formamidopyrimidine-DNA glycosylase (Q8DDY4; by sequence model)
- Vibrio vulnificus (strain YJ016): mutM, Formamidopyrimidine-DNA glycosylase (Q7MPS3; by sequence model)
- Wolbachia pipientis subsp. Culex pipiens (strain wPip): mutM, Formamidopyrimidine-DNA glycosylase (B3CM71; by sequence model)
- Wolbachia pipientis wMel: mutM, Formamidopyrimidine-DNA glycosylase (Q73G10; by sequence model)
- Wolbachia sp. subsp. Brugia malayi (strain TRS): mutM, Formamidopyrimidine-DNA glycosylase (Q5GS47; by sequence model)
- Wolbachia sp. subsp. Drosophila simulans (strain wRi): mutM, Formamidopyrimidine-DNA glycosylase (C0R4I6; by sequence model)
- Xanthobacter versatilis: mutM, Formamidopyrimidine-DNA glycosylase (A7IKJ3; by sequence model)
- Xanthomonas campestris pv. campestris (strain 8004): mutM, Formamidopyrimidine-DNA glycosylase (Q4UNU6; by sequence model)
- Xanthomonas campestris pv. campestris (strain ATCC 33913 / DSM 3586 / NCPPB 528 / LMG 568 / P 25): mutM, Formamidopyrimidine-DNA glycosylase (Q8P3C4; by sequence model)
- Xanthomonas campestris pv. campestris (strain B100): mutM, Formamidopyrimidine-DNA glycosylase (B0RZ50; by sequence model)
- Xanthomonas citri pv. citri (strain 306): mutM, Formamidopyrimidine-DNA glycosylase (Q8PEQ4; by sequence model)
- Xanthomonas euvesicatoria pv. vesicatoria (strain 85-10) (Xanthomonas campestris pv. vesicatoria): mutM, Formamidopyrimidine-DNA glycosylase (Q3BM92; by sequence model)
- Xanthomonas oryzae pv. oryzae (strain KACC10331 / KXO85): mutM, Formamidopyrimidine-DNA glycosylase (Q5H667; by sequence model)
- Xanthomonas oryzae pv. oryzae (strain MAFF 311018): mutM, Formamidopyrimidine-DNA glycosylase (Q2P8V2; by sequence model)
- Xanthomonas oryzae pv. oryzae (strain PXO99A): mutM, Formamidopyrimidine-DNA glycosylase (B2STU3; by sequence model)
- Xylella fastidiosa (strain 9a5c): mutM1, Formamidopyrimidine-DNA glycosylase (P64154)
- Xylella fastidiosa (strain Temecula1 / ATCC 700964): mutM1, Formamidopyrimidine-DNA glycosylase (P64155)
- Yersinia enterocolitica serotype O:8 / biotype 1B (strain NCTC 13174 / 8081): mutM, Formamidopyrimidine-DNA glycosylase (A1JHR7; by sequence model)
- Yersinia pestis: mutM, Formamidopyrimidine-DNA glycosylase (Q8ZJP0; by sequence model)
- Yersinia pestis (strain Pestoides F): mutM, Formamidopyrimidine-DNA glycosylase (A4TSD4; by sequence model)
- Yersinia pestis bv. Antiqua (strain Angola): mutM, Formamidopyrimidine-DNA glycosylase (A9R677; by sequence model)
- Yersinia pestis bv. Antiqua (strain Antiqua): mutM, Formamidopyrimidine-DNA glycosylase (Q1C270; by sequence model)
- Yersinia pestis bv. Antiqua (strain Nepal516): mutM, Formamidopyrimidine-DNA glycosylase (Q1CD05; by sequence model)
- Yersinia pseudotuberculosis serotype I (strain IP32953): mutM, Formamidopyrimidine-DNA glycosylase (Q66GD3; by sequence model)
- Yersinia pseudotuberculosis serotype IB (strain PB1/+): mutM, Formamidopyrimidine-DNA glycosylase (B2JYN6; by sequence model)
- Yersinia pseudotuberculosis serotype O:1b (strain IP 31758): mutM, Formamidopyrimidine-DNA glycosylase (A7FCT7; by sequence model)
- Yersinia pseudotuberculosis serotype O:3 (strain YPIII): mutM, Formamidopyrimidine-DNA glycosylase (B1JQX0; by sequence model)
- Zymomonas mobilis subsp. mobilis (strain ATCC 31821 / ZM4 / CP4): mutM, Formamidopyrimidine-DNA glycosylase (Q9X3X1)

Literature: PMID:2471157, PMID:2471512, PMID:2439070
